sodium arsenite (part 3 of 3)
Danio rerio, Comparative Toxicogenomics Database, MeSH C017947

- [sodium arsenite results in increased abundance of Arsenic] which results in increased expression of TP53 mRNA (PMID 33147493)
- [Polystyrenes results in increased abundance of Microplastics analog] promotes the reaction [[sodium arsenite results in increased abundance of Arsenic] which results in decreased expression of TPH1A mRNA] (PMID 38135083)
- [sodium arsenite results in increased abundance of Arsenic] promotes the reaction [[Polystyrenes results in increased abundance of Microplastics analog] which results in decreased expression of TPH1A mRNA] (PMID 38135083)
- [sodium arsenite results in increased abundance of Arsenic] which results in decreased expression of TPH1A mRNA (PMID 38135083)
- [Polystyrenes results in increased abundance of Microplastics analog] promotes the reaction [[sodium arsenite results in increased abundance of Arsenic] which results in decreased expression of TPH1B mRNA] (PMID 38135083)
- [sodium arsenite results in increased abundance of Arsenic] promotes the reaction [[Polystyrenes results in increased abundance of Microplastics analog] which results in decreased expression of TPH1B mRNA] (PMID 38135083)
- [sodium arsenite results in increased abundance of Arsenic] which results in decreased expression of TPH1B mRNA (PMID 38135083)
- [Polystyrenes results in increased abundance of Microplastics analog] promotes the reaction [[sodium arsenite results in increased abundance of Arsenic] which results in decreased expression of TPH2 mRNA] (PMID 38135083)
- [sodium arsenite results in increased abundance of Arsenic] promotes the reaction [[Polystyrenes results in increased abundance of Microplastics analog] which results in decreased expression of TPH2 mRNA] (PMID 38135083)
- [sodium arsenite results in increased abundance of Arsenic] which results in decreased expression of TPH2 mRNA (PMID 38135083)
- [sodium arsenite results in increased abundance of Arsenic] which results in increased expression of TXN mRNA (PMID 33147493)
- [sodium arsenite results in increased abundance of Arsenic] which results in increased expression of UBE2J2 mRNA (PMID 33147493)
- [sodium arsenite results in increased abundance of Arsenic] which results in increased expression of UBE4B mRNA (PMID 33147493)
- [sodium arsenite results in increased abundance of Arsenic] which results in increased expression of VCP mRNA (PMID 33147493)
- [sodium arsenite results in increased abundance of Arsenic] which affects the expression of VTG1 mRNA (PMID 38668525)
- [sodium arsenite results in increased abundance of Arsenic] which results in increased expression of YIF1A mRNA (PMID 33147493)

Effects on cell and tissue processes:
- [Cadmium Chloride co-treated with sodium arsenite co-treated with Vanadium co-treated with lead chloride] results in increased aerobic respiration, in Embryo, Nonmammalian, Mitochondria (PMID 32818823)
- [Glyphosate co-treated with Cadmium Chloride co-treated with sodium arsenite] affects aerobic respiration, in Embryo, Nonmammalian, Mitochondria (PMID 32818823)
- [Glyphosate co-treated with Cadmium Chloride co-treated with sodium arsenite co-treated with Vanadium] results in decreased aerobic respiration, in Embryo, Nonmammalian, Mitochondria (PMID 32818823)
- [Glyphosate co-treated with sodium arsenite] results in increased aerobic respiration, in Embryo, Nonmammalian, Mitochondria (PMID 32818823)
- sodium arsenite results in increased aerobic respiration, in Embryo, Nonmammalian, Mitochondria (PMID 32818823)
- sodium arsenite results in increased apoptotic process, in Embryo, Nonmammalian (PMID 37501093)
- [sodium arsenite affects response to ethanol] which affects arsenite transport, in Embryo, Nonmammalian, Liver (PMID 29361514)
- [sodium arsenite results in increased abundance of Arsenic] which results in decreased axon extension, in Embryo, Nonmammalian, Motor Neurons (PMID 38461670)
- sodium arsenite results in decreased body morphogenesis, in Embryo, Nonmammalian (PMID 32531574)
- sodium arsenite results in decreased calcium ion homeostasis, in Embryo, Nonmammalian (PMID 28837703)
- [sodium arsenite results in decreased calcium ion homeostasis] which results in decreased abundance of Calcium, in Embryo, Nonmammalian (PMID 28837703)
- sodium arsenite affects cell cycle (PMID 24176670)
- sodium arsenite results in decreased cell redox homeostasis, in Brain (PMID 37164085)
- sodium arsenite results in decreased cognition, in Brain (PMID 37164085)
- [Polystyrenes results in increased abundance of Microplastics analog] promotes the reaction [[[sodium arsenite results in increased abundance of Arsenic] which results in increased detection of oxidative stress] which results in increased abundance of Reactive Oxygen Species], in Intestines (PMID 38135083)
- [[sodium arsenite results in increased abundance of Arsenic] co-treated with [Polystyrenes results in increased abundance of Microplastics analog]] results in increased detection of oxidative stress, in Intestines (PMID 38135083)
- [[[sodium arsenite results in increased abundance of Arsenic] co-treated with [Polystyrenes results in increased abundance of Microplastics analog]] results in increased detection of oxidative stress] which results in decreased abundance of Glutathione, in Intestines (PMID 38135083)
- [[[sodium arsenite results in increased abundance of Arsenic] co-treated with [Polystyrenes results in increased abundance of Microplastics analog]] results in increased detection of oxidative stress] which results in increased abundance of Malondialdehyde, in Intestines (PMID 38135083)
- [sodium arsenite results in increased abundance of Arsenic] promotes the reaction [[[Polystyrenes results in increased abundance of Microplastics analog] which results in increased detection of oxidative stress] which results in increased abundance of Reactive Oxygen Species], in Intestines (PMID 38135083)
- [sodium arsenite results in increased abundance of Arsenic] which results in increased detection of oxidative stress, in Intestines (PMID 38135083)
- [[sodium arsenite results in increased abundance of Arsenic] which results in increased detection of oxidative stress] which results in decreased abundance of Glutathione, in Intestines (PMID 38135083)
- [[sodium arsenite results in increased abundance of Arsenic] which results in increased detection of oxidative stress] which results in increased abundance of Reactive Oxygen Species, in Intestines (PMID 38135083)
- sodium arsenite affects developmental pigmentation, in Embryo, Nonmammalian (PMID 29361514)
- sodium arsenite affects developmental process, in Embryo, Nonmammalian (PMID 36587726)
- sodium arsenite affects DNA methylation, in Embryo, Nonmammalian (PMID 37501093)
- sodium arsenite results in increased dopaminergic neuron differentiation, in Embryo, Nonmammalian, Brain (PMID 36587726)
- Folic Acid inhibits the reaction [sodium arsenite affects embryo development], in Embryo, Nonmammalian (PMID 26537450)
- Folic Acid inhibits the reaction [[sodium arsenite affects embryo development] which results in decreased heart development], in Embryo, Nonmammalian, Heart Ventricles (PMID 26537450)
- sodium arsenite affects embryo development, in Embryo, Nonmammalian (PMID 26537450, 36107303)
- sodium arsenite affects embryo development, in Embryo, Nonmammalian, Yolk Sac (PMID 32531574)
- sodium arsenite affects embryo development, in Embryo, Nonmammalian, Pericardium (PMID 32531574)
- sodium arsenite affects embryo development, in Embryo, Nonmammalian, Head (PMID 32531574)
- sodium arsenite affects embryo development, in Embryo, Nonmammalian, Back (PMID 32531574)
- [sodium arsenite affects embryo development] which affects embryonic body morphogenesis, in Embryo, Nonmammalian (PMID 36107303)
- [sodium arsenite affects embryo development] which affects head development, in Embryo, Nonmammalian, Head (PMID 32531574)
- [sodium arsenite affects embryo development] which affects pericardium development, in Embryo, Nonmammalian, Pericardium (PMID 32531574)
- [sodium arsenite affects embryo development] which results in decreased heart development, in Embryo, Nonmammalian, Heart Ventricles (PMID 26537450)
- [sodium arsenite results in increased abundance of Arsenic] which affects embryo development, in Embryo, Nonmammalian (PMID 38668525)
- [sodium arsenite results in increased abundance of Arsenic] which affects embryo development, in Embryo, Nonmammalian, Air Sacs (PMID 38668525)
- [sodium arsenite results in increased abundance of Arsenic] which affects embryo development, in Embryo, Nonmammalian, Spine (PMID 38668525)
- [sodium arsenite results in increased abundance of Arsenic] which affects embryo development, in Embryo, Nonmammalian, Tail (PMID 38668525)
- Folic Acid inhibits the reaction [sodium arsenite results in decreased embryo development ending in birth or egg hatching], in Embryo, Nonmammalian (PMID 26537450)
- sodium arsenite results in decreased embryo development ending in birth or egg hatching, in Embryo, Nonmammalian (PMID 26537450)
- [lead acetate co-treated with sodium arsenite] results in increased epinephrine biosynthetic process, in Brain (PMID 38668505)
- Folic Acid inhibits the reaction [sodium arsenite results in decreased erythrocyte differentiation], in Embryo, Nonmammalian (PMID 26537450)
- sodium arsenite results in decreased erythrocyte differentiation, in Embryo, Nonmammalian (PMID 26537450)
- [sodium arsenite results in increased abundance of Arsenic] which results in decreased exploration behavior, in Embryo, Nonmammalian (PMID 38461670)
- sodium arsenite affects eye morphogenesis, in Embryo, Nonmammalian (PMID 30671985)
- [sodium arsenite results in increased abundance of Arsenic] which affects fertilization (PMID 38668525)
- sodium arsenite affects glutathione peroxidase activity, in Embryo, Nonmammalian (PMID 36107303)
- sodium arsenite results in increased glutathione transferase activity, in Embryo, Nonmammalian (PMID 36107303)
- sodium arsenite results in decreased growth (PMID 30098560)
- sodium arsenite affects hatching, in Embryo, Nonmammalian (PMID 32531574)
- sodium arsenite results in decreased hatching, in Embryo, Nonmammalian (PMID 26712470)
- [sodium arsenite results in increased abundance of Arsenic] which results in decreased hatching, in Embryo, Nonmammalian (PMID 38668525)
- sodium arsenite affects head development, in Embryo, Nonmammalian (PMID 29361514)
- sodium arsenite results in increased hydrogen peroxide metabolic process, in Liver (PMID 26057477)
- [sodium arsenite results in increased hydrogen peroxide metabolic process] which results in increased abundance of Hydrogen Peroxide, in Liver (PMID 26057477)
- sodium arsenite affects larval behavior, in Embryo, Nonmammalian (PMID 36107303)
- sodium arsenite results in decreased larval behavior, in Embryo, Nonmammalian (PMID 38833692)
- [Hydrogen Peroxide results in increased susceptibility to [sodium arsenite results in increased abundance of Arsenic]] which affects larval development, in Embryo, Nonmammalian (PMID 33147493)
- sodium arsenite affects larval development, in Embryo, Nonmammalian (PMID 29361514)
- [sodium arsenite results in increased abundance of Arsenic] which results in decreased larval development, in Embryo, Nonmammalian (PMID 38668525)
- sodium arsenite results in decreased learning, in Brain (PMID 37164085)
- sodium arsenite results in decreased lipid catabolic process, in Liver (PMID 30098560)
- [Ethanol co-treated with sodium arsenite] results in increased lipid droplet formation, in Embryo, Nonmammalian, Liver (PMID 29361514)
- sodium arsenite results in increased lipid droplet formation, in Embryo, Nonmammalian, Liver (PMID 29361514)
- sodium arsenite affects lipid metabolic process (PMID 24176670)
- sodium arsenite results in increased lipid oxidation, in Liver (PMID 26057477)
- [sodium arsenite results in increased lipid oxidation] which results in increased abundance of Malondialdehyde, in Liver (PMID 26057477)
- sodium arsenite results in decreased locomotion involved in locomotory behavior, in Embryo, Nonmammalian (PMID 32531574)
- [sodium arsenite results in increased abundance of Arsenic] which results in decreased locomotion involved in locomotory behavior, in Embryo, Nonmammalian (PMID 38461670)
- [[sodium arsenite results in increased abundance of Arsenic] co-treated with [Polystyrenes results in increased abundance of Microplastics analog]] affects locomotory exploration behavior (PMID 38135083)
- [sodium arsenite results in increased abundance of Arsenic] which affects melanosome localization, in Embryo, Nonmammalian, Skin, Intracellular Space (PMID 33147493)
- [sodium arsenite results in increased abundance of Arsenic] which affects memory (PMID 38135083)
- [Polystyrenes results in increased abundance of Microplastics analog] promotes the reaction [[sodium arsenite results in increased abundance of Arsenic] which results in decreased mitochondrial DNA replication], in Intestines, Mitochondria (PMID 38135083)
- [sodium arsenite results in increased abundance of Arsenic] promotes the reaction [[Polystyrenes results in increased abundance of Microplastics analog] which results in decreased mitochondrial DNA replication], in Intestines, Mitochondria (PMID 38135083)
- [sodium arsenite results in increased abundance of Arsenic] which results in decreased mitochondrial DNA replication, in Intestines, Mitochondria (PMID 38135083)
- Acetylcysteine inhibits the reaction [sodium arsenite results in increased monoamine oxidase activity], in Body Regions (PMID 36592900)
- [Polystyrenes results in increased abundance of Microplastics analog] promotes the reaction [[sodium arsenite results in increased abundance of Arsenic] which results in decreased monoamine oxidase activity], in Intestines (PMID 38135083)
- [Polystyrenes results in increased abundance of Microplastics analog] promotes the reaction [[[sodium arsenite results in increased abundance of Arsenic] which results in decreased monoamine oxidase activity] which results in decreased activity of MAO protein], in Intestines (PMID 38135083)
- [sodium arsenite results in increased abundance of Arsenic] which results in decreased monoamine oxidase activity, in Intestines (PMID 38135083)
- [[sodium arsenite results in increased abundance of Arsenic] which results in decreased monoamine oxidase activity] which results in decreased activity of MAO protein, in Intestines (PMID 38135083)
- sodium arsenite results in increased monoamine oxidase activity, in Body Regions (PMID 36592900)
- Acetylcysteine inhibits the reaction [sodium arsenite results in increased negative regulation of catalase activity], in Head (PMID 36592900)
- sodium arsenite results in increased negative regulation of catalase activity, in Head (PMID 36592900)
- [lead acetate co-treated with sodium arsenite] results in increased negative regulation of dopamine biosynthetic process, in Brain (PMID 38668505)
- Acetylcysteine inhibits the reaction [sodium arsenite results in increased negative regulation of dopamine secretion], in Body Regions (PMID 36592900)
- sodium arsenite results in increased negative regulation of dopamine secretion, in Body Regions (PMID 36592900)
- Acetylcysteine inhibits the reaction [sodium arsenite results in increased negative regulation of locomotion], in Brain, Body Regions (PMID 36592900)
- sodium arsenite results in increased negative regulation of locomotion, in Brain, Body Regions (PMID 36592900)
- [lead acetate co-treated with sodium arsenite] results in increased negative regulation of serotonin biosynthetic process, in Brain (PMID 38668505)
- sodium arsenite results in increased negative regulation of superoxide dismutase activity, in Head (PMID 36592900)
- Folic Acid inhibits the reaction [sodium arsenite results in decreased neuron development], in Embryo, Nonmammalian, Brain (PMID 26537450)
- sodium arsenite results in decreased neuron development, in Embryo, Nonmammalian, Brain (PMID 26537450)
- sodium arsenite results in increased positive regulation of dopamine biosynthetic process, in Brain (PMID 37164085)
- sodium arsenite results in increased positive regulation of lipid catabolic process, in Brain (PMID 37164085)
- sodium arsenite promotes the reaction [Zinc deficiency results in decreased positive regulation of locomotion involved in locomotory behavior], in Embryo, Nonmammalian (PMID 28837703)
- sodium arsenite results in decreased positive regulation of locomotion involved in locomotory behavior, in Embryo, Nonmammalian (PMID 28837703)
- Zinc deficiency promotes the reaction [sodium arsenite results in decreased positive regulation of locomotion involved in locomotory behavior], in Embryo, Nonmammalian (PMID 28837703)
- sodium arsenite results in increased positive regulation of reactive oxygen species biosynthetic process, in Body Regions (PMID 36592900)
- sodium arsenite results in increased positive regulation of thyroid hormone generation, in Liver (PMID 26057477)
- [sodium arsenite results in increased positive regulation of thyroid hormone generation] which results in increased abundance of Thyroxine, in Tissues (PMID 26057477)
- [sodium arsenite results in increased abundance of Arsenic] which affects reactive oxygen species metabolic process, in Embryo, Nonmammalian, Intracellular Space (PMID 33147493)
- [[sodium arsenite results in increased abundance of Arsenic] which affects reactive oxygen species metabolic process] which results in increased abundance of Reactive Oxygen Species, in Embryo, Nonmammalian, Intracellular Space (PMID 33147493)
- sodium arsenite affects regulation of heart rate, in Embryo, Nonmammalian (PMID 32531574)
- sodium arsenite affects regulation of lipid metabolic process, in Liver (PMID 38446164)
- [[sodium arsenite results in increased abundance of Arsenic] co-treated with [Polystyrenes results in increased abundance of Microplastics analog]] affects regulation of mitochondrial membrane potential, in Intestines, Mitochondria (PMID 38135083)
- [sodium arsenite results in increased abundance of Arsenic] which affects regulation of mitochondrial membrane potential, in Intestines, Mitochondria (PMID 38135083)
- sodium arsenite results in decreased reproduction, in Embryo, Nonmammalian (PMID 38446164)
- sodium arsenite results in increased response to arsenic-containing substance (PMID 22575231)
- [sodium arsenite results in increased response to arsenic-containing substance] which results in increased abundance of Cacodylic Acid, in Brain (PMID 22575231)
- [sodium arsenite results in increased response to arsenic-containing substance] which results in increased abundance of Cacodylic Acid, in Gills (PMID 22575231)
- [sodium arsenite results in increased response to arsenic-containing substance] which results in increased abundance of Cacodylic Acid, in Liver (PMID 22575231)
- [sodium arsenite results in increased response to arsenic-containing substance] which results in increased abundance of monomethylarsonic acid, in Brain (PMID 22575231)
- [sodium arsenite results in increased response to arsenic-containing substance] which results in increased abundance of monomethylarsonic acid, in Eye (PMID 22575231)
- [sodium arsenite results in increased response to arsenic-containing substance] which results in increased abundance of monomethylarsonic acid, in Gills (PMID 22575231)
- [sodium arsenite results in increased response to arsenic-containing substance] which results in increased abundance of monomethylarsonic acid, in Intestines (PMID 22575231)
- [sodium arsenite results in increased response to arsenic-containing substance] which results in increased abundance of monomethylarsonous acid, in Intestines (PMID 22575231)
- [sodium arsenite results in increased response to arsenic-containing substance] which results in increased methylation of Arsenic (PMID 22575231)
- sodium arsenite affects response to ethanol, in Embryo, Nonmammalian, Liver (PMID 29361514)
- [sodium arsenite affects response to ethanol] which results in decreased expression of AS3MT mRNA, in Embryo, Nonmammalian, Liver (PMID 29361514)
- sodium arsenite results in increased response to sodium arsenite, in Tissues (PMID 26057477)
- [sodium arsenite results in increased response to sodium arsenite] which results in increased abundance of arsenic acid, in Tissues (PMID 26057477)
- [sodium arsenite results in increased response to sodium arsenite] which results in increased abundance of Cacodylic Acid, in Tissues (PMID 26057477)
- [sodium arsenite results in increased response to sodium arsenite] which results in increased abundance of monomethylarsonic acid, in Tissues (PMID 26057477)
- [[Polystyrenes results in increased abundance of Microplastics analog] co-treated with [sodium arsenite results in increased abundance of Arsenic]] affects serotonin metabolic process, in Serum (PMID 38135083)
- [[[Polystyrenes results in increased abundance of Microplastics analog] co-treated with [sodium arsenite results in increased abundance of Arsenic]] affects serotonin metabolic process] which results in decreased abundance of Serotonin, in Serum (PMID 38135083)
- [Polystyrenes results in increased abundance of Microplastics analog] promotes the reaction [[[sodium arsenite results in increased abundance of Arsenic] which affects serotonin metabolic process] which results in decreased abundance of Serotonin], in Brain (PMID 38135083)
- [Polystyrenes results in increased abundance of Microplastics analog] promotes the reaction [[[sodium arsenite results in increased abundance of Arsenic] which affects serotonin metabolic process] which results in decreased abundance of Serotonin], in Intestines (PMID 38135083)
- [sodium arsenite results in increased abundance of Arsenic] promotes the reaction [[[Polystyrenes results in increased abundance of Microplastics analog] which affects serotonin metabolic process] which results in decreased abundance of Serotonin], in Brain (PMID 38135083)
- [sodium arsenite results in increased abundance of Arsenic] which affects serotonin metabolic process, in Brain (PMID 38135083)
- [sodium arsenite results in increased abundance of Arsenic] which affects serotonin metabolic process, in Intestines (PMID 38135083)
- [[sodium arsenite results in increased abundance of Arsenic] which affects serotonin metabolic process] which results in decreased abundance of Serotonin, in Intestines (PMID 38135083)
- sodium arsenite affects social behavior, in Brain (PMID 36592900)
- [sodium arsenite results in increased abundance of Arsenic] which results in decreased social behavior, in Embryo, Nonmammalian (PMID 38461670)
- GANT 61 inhibits the reaction [sodium arsenite results in increased spinal cord motor neuron differentiation], in Embryo, Nonmammalian, Spinal Cord (PMID 36587726)
- sodium arsenite results in increased spinal cord motor neuron differentiation, in Embryo, Nonmammalian, Spinal Cord (PMID 36587726)
- [[sodium arsenite results in increased abundance of Arsenic] co-treated with [Polystyrenes results in increased abundance of Microplastics analog]] results in increased superoxide dismutase activity, in Intestines (PMID 38135083)
- sodium arsenite results in increased superoxide dismutase activity, in Liver (PMID 30098560)
- sodium arsenite results in increased superoxide dismutase activity, in Embryo, Nonmammalian (PMID 36107303)
- [lead acetate co-treated with sodium arsenite] affects swimming behavior, in Brain (PMID 38668505)
- [[Polystyrenes results in increased abundance of Microplastics analog] co-treated with [sodium arsenite results in increased abundance of Arsenic]] affects swimming behavior (PMID 38135083)
- [Polystyrenes results in increased abundance of Microplastics analog] promotes the reaction [[sodium arsenite results in increased abundance of Arsenic] which affects swimming behavior] (PMID 38135083)
- [sodium arsenite results in increased abundance of Arsenic] promotes the reaction [[Polystyrenes results in increased abundance of Microplastics analog] which affects swimming behavior] (PMID 38135083)
- [sodium arsenite results in increased abundance of Arsenic] which affects swimming behavior (PMID 38135083)
- [sodium arsenite results in increased abundance of Arsenic] which results in increased thigmotaxis, in Embryo, Nonmammalian (PMID 38461670)
- sodium arsenite results in decreased zinc ion homeostasis, in Embryo, Nonmammalian (PMID 28837703)
- [sodium arsenite results in decreased zinc ion homeostasis] which results in decreased abundance of Zinc, in Embryo, Nonmammalian (PMID 28837703)
